Pathway figure: Exon 3-Deleted Growth Hormone Receptor (d3GHR) Polymorphism—A Favorable Backdoor Mechanism for the GHR Function
Paper: The Exon 3-Deleted Growth Hormone Receptor (d3GHR) Polymorphism—A Favorable Backdoor Mechanism for the GHR Function. Ghadeer Falah, et al. Int J Mol Sci. 2023 Sep;24(18):13908. PMC10531306, F2
Automatic matches of the figure's words to Homo sapiens gene names (unchecked): GHR, IGF1, JAK2, SRC

Caption: GHR signaling pathways. JAK2 activation by GH initiates certain signaling pathways. SHC is phosphorylated by JAK2, which activates MAPK. JAK2 phosphorylates the transcription factor STAT as well. PI 3′-kinase activation via the phosphorylation of IRS proteins by JAK2 may be crucial for glucose metabolism. The GHR also activates the Src family kinase signaling pathway, which in turn activates JNK and ERK1/2, and regulates gene transcription (created using https://www.biorender.com) (accessed on 1 September 2023).
